Curated chemical-gene interactions, Comparative Toxicogenomics Database
Organism: Homo sapiens

Interactions in context:
- [the compound results in increased nitrosation of and results in decreased ubiquitination of and results in decreased degradation of BCL2 protein] which results in decreased susceptibility to Chromates (PMID 16980304)
- the compound inhibits the reaction [chromium hexavalent ion results in increased activity of CASP9 protein] (PMID 19556603)
- the compound inhibits the reaction [sodium bichromate results in increased activity of CASP9 protein] (PMID 19556603)

Compound: dipropylenetriamine-NONOate (MeSH C453079)
